Pathway figure: Synthetic route of compound I, II and III
Paper: Synthesis of a New Phenyl Chlormethine-Quinazoline Derivative, a Potential Anti-Cancer Agent, Induced Apoptosis in Hepatocellular Carcinoma Through Mediating Sirt1/Caspase 3 Signaling Pathway. Jia-jia Lv, et al. Front Pharmacol. 2020;11:911. PMC7332554, F1

Caption: Synthetic route of compound I, II and III. (a) ethanol: tetrahydrofuran: acetic acid = 3:1:1, Pd/C/hydrazine hydrate, 50°C, 12 h; (b) ethanol: acetic acid = 5:1, Fe, 80°C, 6 h; (c) ethanol, piperidine, reflux, 48 h.
